# hsa-miR-4768-3p

Organism: Mus musculus
Source: miRTarBase
Content: experimentally tested microRNA to target interactions; genes are those of the organism named

Weak evidence from HITS-CLIP聽, PMID 24038734 (8):
- Vsig2 (V-set and immunoglobulin domain containing 2)
- Acbd7 (acyl-Coenzyme A binding domain containing 7)
- Mill2 (MHC I like leukocyte 2)
- Kras (Kras proto-oncogene, GTPase)
- Socs6 (suppressor of cytokine signaling 6)
- Cd99 (CD99 antigen)
- Lhx4 (LIM homeobox protein 4)
- Serping1 (serine (or cysteine) peptidase inhibitor, clade G, member 1)
